Pathway figure: Ferroptosis: a promising therapeutic target for periodontitis
Paper: Ferroptosis: a promising therapeutic target for periodontitis. Yuanyuan Li, et al. Front Immunol. 2026 Apr 29;17(NA). PMC13167593, F1
Candidate Homo sapiens genes, from OCR of the figure and alias matching: TLR4, NLRP3, SLC7A11, NCOA4, LPCAT3, TFRC, ACSL4

Caption: P. gingivalis-induced ferroptosis amplifies inflammatory responses. This figure systematically elucidates how P. gingivalis synergistically regulates three core pathways via the TLR4/NF-κB signaling pathway: (1) iron metabolism imbalance (upregulation of TFRC and NCOA4 expression leading to intracellular iron overload), (2) lipid metabolism reprogramming (enhanced ACSL4 and LPCAT3 activity promoting polyunsaturated fatty acid phospholipid accumulation), (3) antioxidant defense collapse (downregulation of SLC7A11 and GPX4 triggering glutathione depletion and impaired lipid peroxide clearance). These collectively trigger ferroptosis in periodontal ligament cells and gingival epithelial cells. The damage-associated molecular pattern released by ferroptosis activates the NLRP3 inflammasome in macrophages. Pro-inflammatory factors (e.g., TNF-α) reciprocally enhance ferroptosis susceptibility, forming a self-amplifying vicious cycle that ultimately leads to degradation of periodontal supporting tissues and alveolar bone resorption. Arrows denote activation; T-bars denote inhibition. Key molecular abbreviations are detailed in the main text
